Fossil Fuels
Palaemon pugio, Comparative Toxicogenomics Database, MeSH D005579

Fossil Fuels results in increased expression of protein:
- CYP2E1, SOD2 (PMID 14961354)
